Msc (musculin)
Mus musculus, TRRUST v2

Content: regulatory links found by sentence-based text mining and checked by hand

Activated targets (1):
- Gjd3 (gap junction protein, delta 3): PMID 25487574

Targets, direction not stated (1):
- Gata4 (GATA binding protein 4): PMID 25487574
